Relations of Homo sapiens PIGM in Recon X, through Pathway Commons
Pathway Commons derived these pairs by rule from the database's reactions. Any PMIDs belong to those reactions, and may not test the pair.

PIGM catalyses a step that precedes the step catalysed by PIGN [PMID 10069808, 10574991, 11159918, 11226175, 15635094]; PIGV [PMID 11226175, 15623507, 15635094].
PIGM controls consumption of dolichyl D-mannosyl phosphate [PMID 11226175, 15635094].
PIGM controls production of dolichyl phosphate(2-) [PMID 11226175, 15635094].
PIGM is in a complex with PIGX [PMID 14681455, 29484956, 32156170].